Reactions and enzymes of one metabolic pathway
1. glutathione = L-cysteinylglycine + 5-oxo-L-proline
   enzyme: glutathione-specific gamma-glutamylcyclotransferase (EC 4.3.2.7) [Homo sapiens CHAC1, CHAC2; Mus musculus Chac1, Chac2; Saccharomyces cerevisiae S288C GCG1; Escherichia coli K-12 chaC; Arabidopsis thaliana GGCT2]; gamma-glutamylcyclotransferase (EC 4.3.2.9) [Homo sapiens GGCT; Mus musculus Ggct; Arabidopsis thaliana GGCT2]
   note: natural substrates
   ids: MetaCyc RXN-19024; SABIO-RK 15394; BRENDA BR52222
2. gamma-L-glutamyl 5-phosphate = 5-oxo-L-proline + phosphate + H+
   enzyme: no enzyme assigned
   note: natural substrates
   ids: MetaCyc RXN-19022
3. [protein] with an N-terminal L-glutamine = [protein] with an N-terminal 5-oxo-L-proline + ammonium
   enzyme: glutaminyl-peptide cyclotransferase (EC 2.3.2.5) [Homo sapiens QPCTL, QPCT; Mus musculus Qpctl, Qpct; Arabidopsis thaliana QCT]
   note: natural substrates, protein
   ids: MetaCyc RXN-19145
4. [protein] with an N-terminal L-glutamate = [protein] with an N-terminal 5-oxo-L-proline + H2O
   enzyme: no enzyme assigned
   note: natural substrates, protein
   ids: MetaCyc RXN-19146
5. ATP + 5-oxo-L-proline + 2 H2O = ADP + phosphate + L-glutamate
   enzyme: 5-oxoprolinase (ATP-hydrolysing) (EC 3.5.2.9) [Homo sapiens OPLAH; Mus musculus Oplah; Saccharomyces cerevisiae S288C OXP1; Escherichia coli K-12 pxpA, pxpB, pxpC; Arabidopsis thaliana OXP1; Bacillus subtilis subsp. subtilis str. 168 pxpA, pxpB, pxpC]
   note: natural substrates
   ids: KEGG R00251; MetaCyc 5-OXOPROLINASE-ATP-HYDROLYSING-RXN; SABIO-RK 759,8623; BRENDA BR22721
6. [protein] with an N-terminal 5-oxo-L-proline + H2O = 5-oxo-L-proline + peptide
   enzyme: pyroglutamyl-peptidase I (EC 3.4.19.3) [Homo sapiens PGPEP1; Mus musculus Pgpep1; Bacillus subtilis subsp. subtilis str. 168 pcp]
   note: natural substrates, generic, protein
   ids: MetaCyc PYROGLUTAMYL-PEPTIDASE-I-RXN
Gene names in square brackets are Swiss-Prot proteins with that EC number.

Pathway: 5-oxo-L-proline metabolism (MetaCyc pathway; reactions matched in BKMS-react)